RHEA:80727: polyprenal reductase

Enzyme classification: EC 1.3.1.94, polyprenal reductase
Equation: a di-trans,poly-cis-dolichal + NADP(+) = a di-trans,poly-cis-polyprenal + NADPH + H(+)
Left side:
- a di-trans,poly-cis-dolichal: POLYMER:19537; formula C20H34O(C5H8)n-1, charge (0)(0)n-1; polymer of CHEBI:231637
- NADP(+) [NADP(3−)]: CHEBI:58349; formula C21H25N7O17P3, charge -3; SMILES NC(=O)c1ccc[n+]([C@@H]2O[C@H](COP(=O)([O-])OP(=O)([O-])OC[C@H]3O[C@@H](n4cnc5c(N)ncnc54)[C@H](OP(=O)([O-])[O-])[C@@H]3O)[C@@H](O)[C@H]2O)c1
Right side:
- a di-trans,poly-cis-polyprenal: POLYMER:19536; formula C20H32O(C5H8)n-1, charge (0)(0)n-1; polymer of CHEBI:231623
- NADPH [NADPH(4−)]: CHEBI:57783; formula C21H26N7O17P3, charge -4; SMILES NC(=O)C1=CN([C@@H]2O[C@H](COP(=O)([O-])OP(=O)([O-])OC[C@H]3O[C@@H](n4cnc5c(N)ncnc54)[C@H](OP(=O)([O-])[O-])[C@@H]3O)[C@@H](O)[C@H]2O)C=CC1
- H(+) [hydron]: CHEBI:15378; formula H, charge 1; SMILES [H+]
Status: approved, chemically balanced.
Gene Ontology function: GO:0160198 polyprenal reductase activity

Enzymes curated in Swiss-Prot (18 proteins, 15 organisms):
- Homo sapiens (Human): SRD5A3, Polyprenal reductase (Q9H8P0; physiological direction right-to-left; experimental; PMID:38821050)
- Saccharomyces cerevisiae (strain ATCC 204508 / S288c) (Baker's yeast): DFG10, Polyprenal reductase (P40526; physiological direction right-to-left; experimental; PMID:38821050)
- Ailuropoda melanoleuca (Giant panda): SRD5A3, Polyprenal reductase (D2HBV9; physiological direction right-to-left; by similarity)
- Arabidopsis thaliana (Mouse-ear cress): PPRD1, Polyprenal reductase 1 (Q9CAH5; physiological direction right-to-left; by similarity); PPRD2, Polyprenal reductase 2 (Q9SI62; physiological direction right-to-left; by similarity)
- Caenorhabditis briggsae: CBG09584, Polyprenal reductase (A8X8R3; physiological direction right-to-left; by similarity)
- Caenorhabditis elegans: srdf-3, Polyprenal reductase (Q17428; physiological direction right-to-left; by similarity)
- Danio rerio (Zebrafish) (Brachydanio rerio): srd5a3, Polyprenal reductase (Q5RIU9; physiological direction right-to-left; by similarity)
- Drosophila melanogaster (Fruit fly): Pprd, Polyprenal reductase (Q9VLP9; physiological direction right-to-left; by similarity)
- Mesocricetus auratus (Golden hamster): Srd5a3, Polyprenal reductase (C7T2J9; physiological direction right-to-left; by similarity)
- Mus musculus (Mouse): Srd5a3, Polyprenal reductase (Q9WUP4; physiological direction right-to-left; by similarity)
- Oryza sativa subsp. indica (Rice): OsI_17065, Polyprenal reductase 1 (A2XWN6; physiological direction right-to-left; by similarity); OsI_26070, Polyprenal reductase 2 (B8B6G5; physiological direction right-to-left; by similarity)
- Oryza sativa subsp. japonica (Rice): Os07g0493400, Polyprenal reductase 2 (Q7F0Q2; physiological direction right-to-left; by similarity); Os04g0576800, Polyprenal reductase 1 (Q7XUH5; physiological direction right-to-left; by similarity)
- Rattus norvegicus (Rat): Srd5a3, Polyprenal reductase (Q5RJM1; physiological direction right-to-left; by similarity)
- Xenopus laevis (African clawed frog): srd5a3, Polyprenal reductase (Q8AVI9; physiological direction right-to-left; by similarity)
- Xenopus tropicalis (Western clawed frog) (Silurana tropicalis): srd5a3, Polyprenal reductase (Q0P4J9; physiological direction right-to-left; by similarity)

Literature: PMID:38821050
